MNXR137505: Fatty-Acid-Ligase-AMP--mycolic-acid

Reaction: alpha-meroacyl-1-ACP-2-cyclopropane-rings (MNXM10672) + AMP (MNXM728294) = alpha-meroacyl-1-AMP (MNXM10673) + ACP (MNXM740696)
Not balanced or not checked.
Compounds:
- alpha-meroacyl-1-ACP-2-cyclopropane-rings (MNXM10672; seedM:cpd16905)
- AMP (MNXM728294; chebi:456215), C10H12N5O7P, charge -2, SMILES NC1=NC=NC2=C1N=CN2[C@@H]1O[C@H](COP(=O)([O-])[O-])[C@@H](O)[C@H]1O
- alpha-meroacyl-1-AMP (MNXM10673; seedM:cpd16906)
- ACP (MNXM740696; seedM:cpd11493)

The same reaction in each source database:
- ModelSEED rxn13462 (Fatty-Acid-Ligase-AMP--mycolic-acid; FAMPL1): AMP + 2 H+ + alpha-meroacyl-1-ACP-2-cyclopropane-rings = ACP + alpha-meroacyl-1-AMP
